Reaction: Pail4p hs 20 4 20 4 + ATP = Pail34p hs 20 4 20 4 + ADP
Not balanced or not checked.
Compounds:
- Pail4p hs 20 4 20 4 (MNXM147576; biggM:pail4p_hs_20_4_20_4)
- ATP (MNXM3; chebi:30616), C10H12N5O13P3, charge -4, SMILES NC1=NC=NC2=C1N=CN2[C@@H]1O[C@H](COP(=O)([O-])OP(=O)([O-])OP(=O)([O-])[O-])[C@@H](O)[C@H]1O
- Pail34p hs 20 4 20 4 (MNXM148407; biggM:pail34p_hs_20_4_20_4)
- ADP (MNXM40333; chebi:456216), C10H12N5O10P2, charge -3, SMILES NC1=NC=NC2=C1N=CN2[C@@H]1O[C@H](COP(=O)([O-])OP(=O)([O-])[O-])[C@@H](O)[C@H]1O

The same reaction in each source database:
- BiGG: ADP C10H12N5O10P2 + H+ + Pail34p hs 20 4 20 4[c] = ATP C10H12N5O13P3 + Pail4p hs 20 4 20 4[c]

Names: PI4P3K 20 4 20 4

Source identifiers: BiGG PI4P3K_20_4_20_4
MetaNetX MNXR102761
